trans-2,3-didehydroacyl-CoA:NADP+ 4-oxidoreductase
KEGG reaction R04319

## Equation
trans-2,3-Dehydroacyl-CoA + NADP+ <=> (2E,4E)-2,4-Dienoyl-CoA + NADPH + H+

## Compounds
- NADPH (C00005, C21H30N7O17P3)
- NADP+ (C00006, C21H29N7O17P3)
- H+ (C00080, H)
- trans-2,3-Dehydroacyl-CoA (C00658, C24H37N7O17P3SR)
- (2E,4E)-2,4-Dienoyl-CoA (C04512, C26H39N7O17P3SR)

## Substrate-product pairs
- NADPH / NADP+ (RC00001)

## Enzymes
- 2,4-dienoyl-CoA reductase [(2E)-enoyl-CoA-producing] (EC 1.3.1.34)

## Cross-references
- RHEA: 12139
